Regulator: MGA (MAX dimerization protein MGA)
Species: Homo sapiens
Database: CollecTRI2
Regulator class: DNA-binding transcription factor
Content: signed links from curated resources and from text mining of abstracts (ExTRI2); counts in brackets are statements of an increase or a decrease

Activated targets (3):
- FBXO3 (F-box protein 3): ExTRI2; PMID 16965517
- MYOM2 (myomesin 2): ExTRI2 (2 up, 0 down); PMID 11952907, 20097132, 9260962
- ODC1 (ornithine decarboxylase 1): ExTRI2; PMID 25516968

Repressed targets (5):
- MYC (MYC proto-oncogene, bHLH transcription factor): ExTRI2; PMID 23039309, 36468984
- GATA6 (GATA binding protein 6): ExTRI2; PMID 33523934
- CHGA (chromogranin A): ExTRI2; PMID 35521536
- STAT3 (signal transducer and activator of transcription 3): ExTRI2; PMID 32922661
- PRC1 (protein regulator of cytokinesis 1): ExTRI2; PMID 33958653

Targets with no sign in the literature, given a positive sign by the database's default rules (7):
- NME1 (NME/NM23 nucleoside diphosphate kinase 1): ExTRI2; PMID 36798339
- CPA1 (carboxypeptidase A1): ExTRI2; PMID 18588968
- SOX17 (SRY-box transcription factor 17): ExTRI2; PMID 33523934
- NME7 (NME/NM23 family member 7): ExTRI2; PMID 36798339
- RAD51 (RAD51 recombinase): ExTRI2; PMID 9260962
- GATA4 (GATA binding protein 4): ExTRI2; PMID 33523934
- PAM (peptidylglycine alpha-amidating monooxygenase): ExTRI2; PMID 23316057
